Candidate Homo sapiens genes, from OCR of the figure and alias matching: PDK1, MTOR, BAD, RS1, PTEN, BCR

Caption: The activation process of PI3K/AKT signaling pathway. PI3K, composed of one catalytic (p110) domain and one regulatory (p85), can be activated by G-protein coupled receptor, RTK, IGF-R, and B-cell receptor. Activated PI3K facilitates the conversion of PIP2 to PIP3. PIP3 activates PDK1, and then PDK1 phosphorylates AKT at Thr308. AKT can be also phosphorylated, and activated by PDK2 at Ser473. Activated AKT can regulate mangy cellular biological functions by interacting with numerous downstream signaling molecules, such as p21, p27, TGFβ, ataxin-1, GABA receptors, Bad, NF-κB, and mTOR. Image created with BioRender (https://biorender.com/)
Paper: Crosstalk between circRNAs and the PI3K/AKT signaling pathway in cancer progression. Chen Xue, et al. Signal Transduct Target Ther. 2021;6:400. PMC8611092, F2
Pathway figure: Crosstalk between circRNAs and the PI3K/AKT signaling pathway in cancer progression
